Reaction: H(+) (MNXM1) [side 1] + ADP (MNXM40333) [side 1] + enterobactin (MNXM883) [side 1] + phosphate (MNXM9) [side 1] = ATP (MNXM3) [side 1] + enterobactin (MNXM883) [side 2] + H2O (WATER) [side 1]
Mass and charge balanced. Transport between compartments.

The same reaction in each source database:
- ModelSEED: H2O [inside] + ATP [inside] + Enterobactin [outside] = ADP [inside] + Phosphate [inside] + H+ [inside] + Enterobactin [inside]

Names: TRANS-RXNAVI-27648.ce

Source identifiers: ModelSEED rxn29849
MetaNetX MNXR179034
